Reaction: Very-long-chain 3-oxoacyl-[acyl-carrier protein] (MNXM1562561) + H(+) (MNXM1) + NADPH (MNXM738702) = Very-long-chain (3R)-3-hydroxyacyl-[acyl-carrier protein] (MNXM1562562) + NADP(+) (MNXM5)
Mass and charge balanced.

The same reaction in each source database:
- KEGG: Very-long-chain (3R)-3-hydroxyacyl-[acyl-carrier protein] + NADP+ <=> Very-long-chain 3-oxoacyl-[acyl-carrier protein] + NADPH + H+

Names: very-long-chain-(3R)-3-hydroxyacyl-[acyl-carrier protein]:NADP+ oxidoreductase
EC numbers: 1.1.1.-
Source identifiers: KEGG R13263
MetaNetX MNXR199261
